Atiprimod
KEGG drug group DG02069

Members
D03003  Atiprimod dihydrochloride (USAN)
D03004  Atiprimod dimaleate (USAN)
